MNXR172953: isocitrate dehydrogenase (NADP(+))

Reaction: Enzyme-inhibitor complex (MNXM1099741) = IDH1 (MNXM1100238) + 5-[(5-Oxo-2-thioxoimidazolidin-4-ylidene)methyl]pyridin-2-one (MNXM819791)
Not balanced or not checked.
Compounds:
- Enzyme-inhibitor complex (MNXM1099741; sabiorkM:30233)
- IDH1 (MNXM1100238; sabiorkM:31254)
- 5-[(5-Oxo-2-thioxoimidazolidin-4-ylidene)methyl]pyridin-2-one (MNXM819791; sabiorkM:31269), C9H7N3O2S, charge 0, SMILES O=C1C=CC(C=C2N=C(S)N=C2O)=CN1
EC numbers: 1.1.1.42 (isocitrate dehydrogenase (NADP(+)))

The same reaction in each source database:
- SABIO-RK 15185: IDH1 + 5-[(5-Oxo-2-thioxoimidazolidin-4-ylidene)methyl]pyridin-2-one = Enzyme-inhibitor complex
